A drug group

Class
* Anti-allergic agent
* DG01557  Histamine receptor antagonist
* DG01482  Histamine receptor H1 antagonist

The drug group described above: Diphenhydramine
KEGG drug group DG00390

Members
* D00300  Diphenhydramine (JP18/INN)  <JP>
* D00669  Diphenhydramine hydrochloride (JP18/USP)  <JP/US>
* D02419  Diphenhydramine salicylate (JAN)
* D03285  Diphenhydramine tannate (JP18)
* D03360  Diphenhydramine laurylsulfate (JAN)
* D03854  Diphenhydramine citrate (USP)
* D00520  Dimenhydrinate (JP18/USP/INN)  <JP/US>

Comment
* ATC code: D04AA32 R06AA02
